Regulated operon: yhxC
Species: Bacillus subtilis 168
Database: DBTBS 4.1

Genes
Genes Synonyms Direction Genome position Function COG ID
yhxC
+ 1115698..1116555 COG1028IQR

Operon evidence: Genome analysis
Reference: Van Sinderen D, et al. (1994)

Promoters

Binding factor Regulation Location Absolute position Binding seq.(cis-element) Experimental evidence
SigE Promoter ND ND ND Kuwana R, et al. (2002): SDS-PAGE, RG

Terminator

Terminator sequence Absolute position Position from stop codon Free energy [kcal/mol] Downstream of
AAAAAGCCAATCCTTGAAGGATTGGCTTATTCGCTCTGCTT
     >>>>>>>>>   <<<<<<<<<
1116562..1116582
7..27
-15.7
yhxC
